Three proposed ammonia oxidation pathways in AOA
Genome-scale metabolic model analysis indicates low energy production efficiency in marine ammonia-oxidizing archaea. Feiran Li, et al. AMB Express. 2018;8:106. PMC6038301, F4

Three proposed ammonia oxidation pathways in AOA. Pathway 1 was proposed by Walker et al. In this pathway, ammonia is oxidized to hydroxylamine by the membrane enzyme complex AMO/CuMMO (Walker et al. ). Subsequently, hydroxylamine is oxidized to nitrite in the periplasm by a heme-rich hydroxylamine oxidoreductase (CuHAO) complex. Four electrons from this oxidation are transferred to the quinone pool. Two electrons from the reduced quinone pool return to AMO (marked by red) and are required to initiate ammonia oxidation. The remaining two electrons enter the electron transport chain composed of pcy protein to generate the proton motive force (PMF) necessary for ATP synthesis and NADH synthesis. In Pathway 2 (Schleper and Nicol ; Stahl and de la Torre ), NO is speculated functioning as a redox shuttle to deliver electrons to the AMO (marked by green) since measurable amounts of NO are produced during ammonia oxidation. In pathway 3, iterative production and consumption of NO is involved in conversion of hydroxylamine to nitrite facilitated by a proposed novel copper enzyme capable of performing known P460 activity (CuP460) (Kozlowski et al. ). N2O was formed abiotically from NO by interaction with media components or with debris in killed cell. AMO/CuMMO, ammonia monooxygenase; CuHAO, hydroxylamine dehydrogenase; NIR, Cu-containing NO-forming nitrite reductase; pcy, plastocyanin; Q/QH2, quinone/quinol pool
